Pathway figure: The ligand unwrapping/rewrapping pathway that exchanges metals in S-acetylated, hexacoordinate N2S2O2 complexes
Paper: The ligand unwrapping/rewrapping pathway that exchanges metals in S-acetylated, hexacoordinate N2S2O2 complexes †Electronic supplementary information (ESI) available: Further experimental figures, tables, and crystallographic data for Ni-1′-AA2, Co-1′-Ac2, Fe-1′-Ac2, [Cu-1′-Ac2]2, and (bmedach) (CH2OH)2. CCDC 1407471–1407475. For ESI and crystallographic data in CIF or other electronic format see DOI: 10.1039/c5sc02269j . J. A. Denny, et al. Chem Sci. 2015 Dec 1;6(12):7079-7088. PMC5954489, F4

Caption: . Synthetic routes yielding M-1′-Ac2 complexes: (a) templated synthesis from acetylation of [MN2S2]2 precursors; (b) metal salt addition to N2S2O22– ligand appropriate for Fe2+, Co2+, Ni2+, Cu2+, and Zn2+; (c) metal exchange with Zn-1′-Ac2 applies to Co2+, Ni2+, and Cu2+.
